spiroindimicin A, spiroindimicin B, spiroindimicin C, spiroindimicin D and 9 more biosynthetic gene cluster from Streptomyces sp. SCSIO 03032 (MIBiG BGC0001782)

Organism: Streptomyces sp. SCSIO 03032 (NCBI taxon 2878388)
Biosynthetic class: other
Locus: KY750719.1
Annotation: completeness unknown, quality questionable.

Compounds
- spiroindimicin A: C24H15Cl2N3O4, 479.0440 Da; SMILES COC(=O)C1=C2C3=CNC4=C3C(=C(Cl)C=C4)[C@@]3(C=NC4=CC=C(Cl)C=C34)C2=C(N1)C(=O)OC; database ids npatlas:NPA02891
- spiroindimicin B: C23H17Cl2N3O2, 437.0698 Da; SMILES COC(=O)C1=C2C(=CN1)C1=C(NC3=CC=C(Cl)C=C13)[C@@]21CN(C)C2=CC=C(Cl)C=C12; database ids npatlas:NPA018295
- spiroindimicin C: C22H15Cl2N3O2, 423.0541 Da; SMILES COC(=O)C1=C2C(=CN1)C1=C(NC3=CC=C(Cl)C=C13)[C@@]21CNC2=CC=C(Cl)C=C12; database ids npatlas:NPA014544
- spiroindimicin D: C25H19Cl2N3O4, 495.0753 Da; SMILES COC(=O)C1=C2C3=C(NC4=CC=C(Cl)C=C34)[C@@]3(CN(C)C4=CC=C(Cl)C=C34)C2=C(N1)C(=O)OC; database ids npatlas:NPA010494
- indimicin A: C23H19Cl2N3, 407.0956 Da; SMILES [H][C@]12N(C)C3=CC=C(Cl)C=C3[C@@]1(C)C1=CN(C)C=C1C1=C2NC2=CC=C(Cl)C=C12; database ids npatlas:NPA01960
- indimicin B: C24H21Cl2N3, 421.1113 Da; SMILES [H][C@]12N(C)C3=CC=C(Cl)C=C3[C@@]1(C)C1=CN(C)C(C)=C1C1=C2NC2=CC=C(Cl)C=C12; database ids npatlas:NPA017277
- indimicin C: C23H19Cl2N3, 407.0956 Da; SMILES [H][C@]12N(C)C3=CC=C(Cl)C=C3[C@@]1(C)C1=CNC(C)=C1C1=C2NC2=CC=C(Cl)C=C12; database ids npatlas:NPA018142
- indimicin D: C22H17Cl2N3, 393.0800 Da; SMILES [H][C@]12N(C)C3=CC=C(Cl)C=C3[C@@]1(C)C1=CNC=C1C1=C2NC2=CC=C(Cl)C=C12; database ids npatlas:NPA03019
- indimicin E: C23H21Cl2N3, 409.1113 Da; SMILES CN1C=C(C2=CNC3=CC=C(Cl)C=C23)C(=C1)[C@@]1(C)CN(C)C2=CC=C(Cl)C=C12; database ids npatlas:NPA08035
- lynamicin A: C22H15Cl2N3O2, 423.0541 Da; SMILES COC(=O)C1=C(C(=CN1)C1=CNC2=C1C=C(Cl)C=C2)C1=CNC2=C1C=C(Cl)C=C2; database ids npatlas:NPA015907
- lynamicin D: C24H17Cl2N3O4, 481.0596 Da; SMILES COC(=O)C1=C(C2=CNC3=C2C=C(Cl)C=C3)C(=C(N1)C(=O)OC)C1=CNC2=C1C=C(Cl)C=C2; database ids npatlas:NPA019793
- lynamicin F: C23H17Cl2N3O2, 437.0698 Da; SMILES COC(=O)C1=C(C(=CN1C)C1=CNC2=CC=C(Cl)C=C12)C1=CNC2=CC=C(Cl)C=C12; database ids npatlas:NPA01636
- lynamicin G: C25H19Cl2N3O4, 495.0753 Da; SMILES COC(=O)C1=C(C2=CNC3=CC=C(Cl)C=C23)C(C2=CNC3=CC=C(Cl)C=C23)=C(N1C)C(=O)OC; database ids npatlas:NPA011378

Genes, in cluster order
- ARP51727.1: hypothetical protein
- ARP51728.1: XRE family transcriptional regulator. predicted role: other
- ARP51729.1: small hydrophobic protein
- ARP51730.1: DUF4440 domain-containing protein
- ARP51731.1: LacI family transcriptional regulator. predicted role: regulatory
- ARP51732.1: beta-galactosidase
- ARP51733.1: hypothetical protein
- ARP51734.1: sugar hydrolase
- ARP51735.1: transcriptional regulator. predicted role: regulatory
- ARP51736.1: hypothetical protein. domain order Polyketide_cyc2
- ARP51737.1: thioredoxin reductase. predicted role: biosynthetic, additional; domains Pyr_redox_2
- ARP51738.1: silent information regulator protein Sir2
- ARP51739.1: hypothetical protein
- ARP51740.1: hypothetical protein
- ARP51741.1: transcriptional activator. predicted role: regulatory
- ARP51742.1: ABC transporter
- ARP51743.1: tryptophan oxidase. predicted role: biosynthetic, additional; domains DAO
- ARP51744.1: chromopyrrolic acid synthase. predicted role: biosynthetic; domains indsynth
- ARP51745.1: cytochrome P450. predicted role: biosynthetic, additional; domains p450
- ARP51746.1: flavin reductase. predicted role: biosynthetic, additional
- ARP51747.1: tryptophan halogenase. predicted role: biosynthetic, additional; domains Trp_halogenase, DAO
- ARP51748.1: monooxygenase. predicted role: biosynthetic, additional
- ARP51749.1: hypothetical protein
- ARP51750.1: ATPase
- ARP51751.1: uracil-DNA glycosylase
- ARP51752.1: NADP oxidoreductase. predicted role: biosynthetic, additional; domains Pyr_redox_2
- ARP51753.1: hypothetical protein
- ARP51754.1: DUF305 domain-containing protein
- ARP51755.1: hypothetical protein
- ARP51756.1: TetR family transcriptional regulator. predicted role: regulatory
- ARP51757.1: hydrolase. predicted role: biosynthetic, additional
- ARP51758.1: hypothetical protein
- ARP51759.1: transcriptional regulator

References: PMID 28620687